Pathway: L-leucine biosynthesis
Organism: Ruegeria sp. (strain TM1040) (Silicibacter sp.)

Class: Amino-acid biosynthesis

Sub-pathway: L-leucine from 3-methyl-2-oxobutanoate
Step 2 of 4: 3-isopropylmalate dehydratase large subunit, gene leuC (TM1040_2508), UniProt Q1GDM6, EC 4.2.1.33
  (2R,3S)-3-isopropylmalate = (2S)-2-isopropylmalate [RHEA:32287]
  Cofactors: [4Fe-4S] cluster
  Evidence for the pathway: by sequence model
Step 2 of 4: 3-isopropylmalate dehydratase small subunit, gene leuD (TM1040_2509), UniProt Q1GDM5, EC 4.2.1.33
  (2R,3S)-3-isopropylmalate = (2S)-2-isopropylmalate [RHEA:32287]
  Evidence for the pathway: by sequence model
